Curated chemical-gene interactions, Comparative Toxicogenomics Database
Organism: Homo sapiens

Effects on cell and tissue processes:
- [Antineoplastic Agents affects xenobiotic metabolic process] which results in increased abundance of the compound, in Adipose Tissue, White (PMID 28288811)

Compound: Estrogens, Non-Steroidal (MeSH D004968)
